Curated chemical-gene interactions, Comparative Toxicogenomics Database
Organism: Mus musculus

The compound results in increased expression of protein:
- H2ax, Nfe2l2 (PMID 37778984)

The compound results in increased secretion of protein:
- Il1a (PMID 37778984)

The compound results in increased activity of protein:
- Ldha (PMID 37778984)

Interactions in context:
- Acetylcysteine inhibits the reaction [the compound results in increased secretion of IL1A protein] (PMID 37778984)
- 2-oxothiazolidine-4-carboxylic acid inhibits the reaction [the compound inhibits the reaction [Lipopolysaccharides results in increased secretion of IL1B protein]] (PMID 28188892)
- Buthionine Sulfoximine promotes the reaction [the compound inhibits the reaction [Lipopolysaccharides results in increased secretion of IL1B protein]] (PMID 28188892)
- the compound inhibits the reaction [Lipopolysaccharides results in increased expression of IL1B mRNA] (PMID 28188892)
- the compound inhibits the reaction [Lipopolysaccharides results in increased expression of IL1B protein] (PMID 23182953)
- the compound inhibits the reaction [Lipopolysaccharides results in increased secretion of IL1B protein] (PMID 23182953, 28188892)
- the compound promotes the reaction [triethylene glycol dimethacrylate inhibits the reaction [Lipopolysaccharides results in increased secretion of IL1B protein]] (PMID 23182953)
- triethylene glycol dimethacrylate promotes the reaction [the compound inhibits the reaction [Lipopolysaccharides results in increased secretion of IL1B protein]] (PMID 23182953)
- the compound inhibits the reaction [Lipopolysaccharides results in increased secretion of TNF protein] (PMID 28188892)
- the compound promotes the reaction [Lipopolysaccharides results in increased secretion of TNF protein] (PMID 23182953)

Effects on cell and tissue processes:
- the compound results in decreased cell population proliferation, in RAW 264.7 Cells (PMID 28188892)
- the compound affects glutathione biosynthetic process, in RAW 264.7 Cells (PMID 28188892)
- the compound results in increased negative regulation of cell growth, in Keratinocytes (PMID 37778984)
- Acetylcysteine inhibits the reaction [the compound results in increased negative regulation of inflammatory response], in Keratinocytes (PMID 37778984)
- the compound results in increased negative regulation of inflammatory response, in Keratinocytes (PMID 37778984)
- Acetylcysteine inhibits the reaction [the compound results in increased negative regulation of reactive oxygen species biosynthetic process], in Keratinocytes (PMID 37778984)
- the compound results in increased negative regulation of reactive oxygen species biosynthetic process, in Keratinocytes (PMID 37778984)
- the compound results in increased reactive oxygen species biosynthetic process, in RAW 264.7 Cells (PMID 28188892)

Compound: hydroxyethyl methacrylate (MeSH C005044)
